Caption: The formation, transport and consumption processes of lactate. Glucose produces lactate through the glycolytic pathway, which is transported extracellular by monocarboxylate transporter and consumed in mitochondria by pyruvate dehydrogenase. +P, phosphorylation; HK, hexokinase; F6P, D-Fructose 6-phosphate; PK, pyruvate kinase
Paper: From metabolic reprogramming to epigenetic modification: association network and targeted treatment strategy between histone lactylation and tumor progression. Yi Li, et al. Front Immunol. 2025;16(NA). PMC12484167, F1
Pathway figure: Formation, transport and consumption processes of lactate
